Organism: Bacillus anthracis (strain A0248)

Sub-pathway: UMP from uracil
Step 1 of 1: Uracil phosphoribosyltransferase, gene upp (BAA_5585), UniProt C3P1G4, EC 2.4.2.9
  UMP + diphosphate = 5-phospho-alpha-D-ribose 1-diphosphate + uracil [RHEA:13017]
  Cofactors: Mg(2+)
  Regulation: Allosterically activated by GTP.
  Function: Catalyzes the conversion of uracil and 5-phospho-alpha-D-ribose 1-diphosphate (PRPP) to UMP and diphosphate.
  Evidence for the pathway: by sequence model

Sub-pathway: UMP from uridine
Step 1 of 1: Uridine kinase, gene udk (BAA_4628), UniProt C3P969, EC 2.7.1.48
  uridine + ATP = UMP + ADP + H(+) [RHEA:16825]
  cytidine + ATP = CMP + ADP + H(+) [RHEA:24674]
  Location: Cytoplasm
  Evidence for the pathway: by sequence model

Pathway: UMP biosynthesis via salvage pathway (pyrimidine metabolism) in Bacillus anthracis (strain A0248).
